Pathway: ADP-L-glycero-beta-D-manno-heptose biosynthesis
Organism: Hahella chejuensis (strain KCTC 2396)

Class: Nucleotide-sugar biosynthesis

Sub-pathway: ADP-L-glycero-beta-D-manno-heptose from D-glycero-beta-D-manno-heptose 7-phosphate
Step 1 of 4: Bifunctional protein HldE, gene hldE (HCH_01059), UniProt Q2SN34, EC 2.7.1.167, 2.7.7.70
  D-glycero-beta-D-manno-heptose 7-phosphate + ATP = D-glycero-beta-D-manno-heptose 1,7-bisphosphate + ADP + H(+) [RHEA:27473]
  D-glycero-beta-D-manno-heptose 1-phosphate + ATP + H(+) = ADP-D-glycero-beta-D-manno-heptose + diphosphate [RHEA:27465]
  Function: Catalyzes the phosphorylation of D-glycero-D-manno-heptose 7-phosphate at the C-1 position to selectively form D-glycero-beta-D-manno-heptose-1,7-bisphosphate.
  Function: Catalyzes the ADP transfer from ATP to D-glycero-beta-D-manno-heptose 1-phosphate, yielding ADP-D-glycero-beta-D-manno-heptose.
  Evidence for the pathway: by sequence model
Step 3 of 4: Bifunctional protein HldE, gene hldE (HCH_01059), UniProt Q2SN34, EC 2.7.1.167, 2.7.7.70
  D-glycero-beta-D-manno-heptose 7-phosphate + ATP = D-glycero-beta-D-manno-heptose 1,7-bisphosphate + ADP + H(+) [RHEA:27473]
  D-glycero-beta-D-manno-heptose 1-phosphate + ATP + H(+) = ADP-D-glycero-beta-D-manno-heptose + diphosphate [RHEA:27465]
  Evidence for the pathway: by sequence model
